Pathway figure: Advances in the role of the IGF signaling system in myelodysplastic syndromes and acute myeloid leukemia
Paper: Advances in the role of the IGF signaling system in myelodysplastic syndromes and acute myeloid leukemia. Yifan Wang, et al. Front Oncol. 2025;15(NA). PMC12234572, F1
Automatic matches of the figure's words to Homo sapiens gene names (unchecked): IARS1, IRS1, IRS2, IRS4, IGF1, IGF2, IGFBP1, IGFBP2, IGFBP3, IGFBP4, IGFBP5, IGFBP6, IGFBP7, IGF1R, MAPK1, MAPK3, MAPK11, MAPK12, MAPK13, MAPK14, MAPK8, MAPK9, MAPK10, EPHB2

Caption: The mechanistic pathway of the IGF signaling system
